2-oxoglutarate synthase
EC 1.2.7.3
Class: Oxidoreductases > Acting on the aldehyde or oxo group of donors > With an iron-sulfur protein as acceptor
Systematic name: 2-oxoglutarate:ferredoxin oxidoreductase (decarboxylating)
Also called: 2-ketoglutarate ferredoxin oxidoreductase; 2-oxoglutarate:ferredoxin oxidoreductase; KGOR; 2-oxoglutarate ferredoxin oxidoreductase; 2-oxoglutarate:ferredoxin 2-oxidoreductase (CoA-succinylating)

Reaction:
  2-oxoglutarate + CoA + 2 oxidized ferredoxin = succinyl-CoA + CO2 + 2 reduced ferredoxin + 2 H+

Reactions in KEGG:
  2 Reduced ferredoxin + Succinyl-CoA + CO2 + 2 H+ <=> 2 Oxidized ferredoxin + 2-Oxoglutarate + CoA (R01197)

Substrates:
  2-oxoglutarate; CoA; oxidized ferredoxin

Products:
  succinyl-CoA; CO2; reduced ferredoxin; H+

Pathways:
  Citrate cycle (TCA cycle) (map00020)
  Carbon fixation pathways in prokaryotes (map00720)
  Metabolic pathways (map01100)
  Biosynthesis of secondary metabolites (map01110)
  Microbial metabolism in diverse environments (map01120)

Comment:
  The enzyme contains thiamine diphosphate and two [4Fe-4S] clusters. Highly specific for 2-oxoglutarate. This enzyme is a member of the 2-oxoacid oxidoreductases, a family of enzymes that oxidatively decarboxylate different 2-oxoacids to form their CoA derivatives, and are differentiated based on their substrate specificity. For examples of other members of this family, see EC 1.2.7.1, pyruvate synthase and EC 1.2.7.7, 3-methyl-2-oxobutanoate dehydrogenase (ferredoxin).

Orthologs:
  2-oxoglutarate ferredoxin oxidoreductase subunit delta (korD, oorD, K00176)
  2-oxoglutarate/2-oxoacid ferredoxin oxidoreductase subunit beta (korB, oorB, K00175)
  2-oxoglutarate ferredoxin oxidoreductase subunit gamma (korC, oorC, K00177)
  2-oxoglutarate/2-oxoacid ferredoxin oxidoreductase subunit alpha (korA, oorA, K00174)

History:
  EC 1.2.7.3 created 1972, modified 2005

References:
  Buchanan BB and Evans MC. The synthesis of alpha-ketoglutarate from succinate and carbon dioxide by a subcellular preparation of a photosynthetic bacterium. Proc Natl Acad Sci U S A 54:1212-8 (1965) PMID:4286833
  Gehring U and Arnon DI. Purification and properties of  -ketoglutarate synthase from a photosynthetic bacterium. J Biol Chem 247:6963-9 (1972) PMID:4628267
  Dorner E and Boll M. Properties of 2-oxoglutarate:ferredoxin oxidoreductase from Thauera aromatica and its role in enzymatic reduction of the aromatic ring. J Bacteriol 184:3975-83 (2002) PMID:12081970
  Mai X and Adams MW. Characterization of a fourth type of 2-keto acid-oxidizing enzyme from a hyperthermophilic archaeon: 2-ketoglutarate ferredoxin oxidoreductase from Thermococcus litoralis. J Bacteriol 178:5890-6 (1996) PMID:8830683
  Schut GJ et al. 2-keto acid oxidoreductases from Pyrococcus furiosus and Thermococcus litoralis. Methods Enzymol 331:144-58 (2001) PMID:11265457
